# NCL (nucleolin multifunctional protein)

Organism: Homo sapiens
Source: CollecTRI2
Regulator class: candidate transcription cofactor
Content: signed links from curated resources and from text mining of abstracts (ExTRI2); counts in brackets are statements of an increase or a decrease

Activated targets (88):
- HMGB1 (high mobility group box 1): ExTRI2; PMID 32862374
- IL2 (interleukin 2): ExTRI2; PMID 10817758
- CD34 (CD34 molecule): ExTRI2 (4 up, 1 down); PMID 21440621, 17255095, 30689374, 24692882
- GPX7 (glutathione peroxidase 7): ExTRI2 (3 up, 0 down); PMID 23241391
- CTNNB1 (catenin beta 1): ExTRI2 (2 up, 0 down); PMID 26183533, 34203710
- VIM (vimentin): ExTRI2; PMID 25698539
- G3BP1 (G3BP stress granule assembly factor 1): ExTRI2; PMID 36740097
- NRP1 (neuropilin 1): ExTRI2; PMID 24397988
- BCL2L1 (BCL2 like 1): ExTRI2 (3 up, 1 down); PMID 18281479, 20406888, 25092868
- HMOX1 (heme oxygenase 1): ExTRI2 (2 up, 0 down); PMID 23594402
- APTX (aprataxin): ExTRI2; PMID 16777843
- SERPINE1 (serpin family E member 1): ExTRI2; PMID 22033265
- RHOA (ras homolog family member A): ExTRI2; PMID 34615995
- STAT3 (signal transducer and activator of transcription 3): ExTRI2; PMID 29208488
- OSM (oncostatin M): ExTRI2; PMID 26399567
- RARB (retinoic acid receptor beta): ExTRI2; PMID 22693611
- TLR7 (toll like receptor 7): ExTRI2; PMID 31081244
- ANGPT2 (angiopoietin 2): ExTRI2; PMID 27754848
- RAG1 (recombination activating 1): ExTRI2; PMID 8630032
- BCL2 (BCL2 apoptosis regulator): ExTRI2 (19 up, 8 down); PMID 24692882, 20571027, 31127617, 14679209, 17179226, 17255095, 15242250, 18381443 and 11 more
- ABCA1 (ATP binding cassette subfamily A member 1): ExTRI2 (5 up, 0 down); PMID 28315324
- ACTA1 (actin alpha 1, skeletal muscle): ExTRI2; PMID 18337556
- CD40 (CD40 molecule): ExTRI2; PMID 35313339
- CRYBB2 (crystallin beta B2): ExTRI2; PMID 34341513
- PLA2G4A (phospholipase A2 group IVA): ExTRI2; PMID 18025046
- MDK (midkine): ExTRI2; PMID 17562718
- YWHAZ (tyrosine 3-monooxygenase/tryptophan 5-monooxygenase activation protein zeta): ExTRI2 (2 up, 0 down); PMID 33222276
- PRKDC (protein kinase, DNA-activated, catalytic subunit): ExTRI2 (2 up, 0 down); PMID 25921135
- CDH2 (cadherin 2): ExTRI2; PMID 37958584, 25698539
- ITGAX (integrin subunit alpha X): ExTRI2; PMID 35313339
- PROM1 (prominin 1): ExTRI2; PMID 26183533
- PTGS2 (prostaglandin-endoperoxide synthase 2): ExTRI2 (2 up, 0 down); PMID 29097213
- NOTCH3 (notch receptor 3): ExTRI2; PMID 33550832
- C16orf82 (chromosome 16 open reading frame 82): ExTRI2 (2 up, 0 down); PMID 33222276
- TNF (tumor necrosis factor): ExTRI2 (13 up, 4 down); PMID 28930914, 31412132, 24469254, 19060367, 35186129, 22459353, 29434211, 32862374 and 2 more
- SNAI2 (snail family transcriptional repressor 2): ExTRI2; PMID 24397988
- HIF1A (hypoxia inducible factor 1 subunit alpha): ExTRI2 (3 up, 1 down); PMID 22910906, 24333432, 37019300, 25607980, 31711427
- AKT1 (AKT serine/threonine kinase 1): ExTRI2 (9 up, 2 down); PMID 25698539, 35128835, 25631630, 25367885, 26183533, 25938538, 27907160, 25015231 and 2 more
- GNB4 (G protein subunit beta 4): ExTRI2; PMID 35128835
- TGFB1 (transforming growth factor beta 1): ExTRI2; PMID 26148015
- STAT6 (signal transducer and activator of transcription 6): ExTRI2 (2 up, 0 down); PMID 33550832, 36104951
- PPARGC1A (PPARG coactivator 1 alpha): ExTRI2 (5 up, 0 down); PMID 36680791, 37249064
- POLI (DNA polymerase iota): ExTRI2; PMID 19738048
- SERPINA4 (serpin family A member 4): ExTRI2; PMID 29416766
- MIR375 (microRNA 375): ExTRI2; PMID 36701095
- UBTF (upstream binding transcription factor): ExTRI2; PMID 22859736
- SMAD2 (SMAD family member 2): ExTRI2; PMID 24682943
- PDGFD (platelet derived growth factor D): ExTRI2; PMID 35128835
- ATR (ATR checkpoint kinase): ExTRI2; PMID 30839063
- TP53 (tumor protein p53): ExTRI2 (6 up, 6 down); PMID 29168431, 27506938, 25313645, 16751805, 27907160, 28264987, 31560576, 36740097 and 1 more
- MMP2 (matrix metallopeptidase 2): ExTRI2 (5 up, 0 down); PMID 25698539, 33788053, 36293387, 25402510, 25698534
- PARN (poly(A)-specific ribonuclease): ExTRI2; PMID 29168431
- CYP2E1 (cytochrome P450 family 2 subfamily E member 1): ExTRI2; PMID 34968487
- ABCB1 (ATP binding cassette subfamily B member 1): ExTRI2; PMID 33976698, 7645934
- EGFR (epidermal growth factor receptor): ExTRI2 (10 up, 0 down); PMID 26918608, 32587339, 27399849, 25261371, 25015231
- MMP9 (matrix metallopeptidase 9): ExTRI2 (5 up, 0 down); PMID 16153722, 29512890, 24632608, 27477695, 25698534
- IL6 (interleukin 6): ExTRI2 (2 up, 1 down); PMID 29434211, 28930914
- LIF (LIF interleukin 6 family cytokine): ExTRI2 (3 up, 0 down); PMID 28512205
- CD83 (CD83 molecule): ExTRI2; PMID 35313339
- DNMT1 (DNA methyltransferase 1): ExTRI2; PMID 25015109
- CDK6 (cyclin dependent kinase 6): ExTRI2; PMID 35128835
- HSPA1A (heat shock protein family A (Hsp70) member 1A): ExTRI2; PMID 24442868
- IL6R (interleukin 6 receptor): ExTRI2; PMID 35128835
- CRKL (CRK like proto-oncogene, adaptor protein): ExTRI2; PMID 24682943
- TCF7L2 (transcription factor 7 like 2): ExTRI2; PMID 34799688
- LCN2 (lipocalin 2): ExTRI2; PMID 28930914
- IL1B (interleukin 1 beta): ExTRI2 (9 up, 1 down); PMID 31412132, 19060367, 29434211, 32862374, 28930914
- GADD45A (growth arrest and DNA damage inducible alpha): ExTRI2 (4 up, 0 down); PMID 15721278, 16421274, 17616671, 25561743
- TLR3 (toll like receptor 3): ExTRI2; PMID 31081244
- EGF (epidermal growth factor): ExTRI2; PMID 31893573
- CCND1 (cyclin D1): ExTRI2 (3 up, 0 down); PMID 24452204, 24677400
- POTEF (POTE ankyrin domain family member F): ExTRI2; PMID 17179226
- RHOC (ras homolog family member C): ExTRI2; PMID 34615995
- MAPK1 (mitogen-activated protein kinase 1): ExTRI2 (2 up, 0 down); PMID 25631630, 25367885, 25698534
- GAST (gastrin): ExTRI2 (2 up, 0 down); PMID 17928403
- CD86 (CD86 molecule): ExTRI2; PMID 35313339
- VEGFA (vascular endothelial growth factor A): ExTRI2 (7 up, 1 down); PMID 21466159, 20959293, 35128835, 29512890, 31711427, 23726991, 29862069
- CDKN1A (cyclin dependent kinase inhibitor 1A): ExTRI2 (3 up, 1 down); PMID 16751805, 21167017, 15051732, 34873487
- KRAS (KRas proto-oncogene, GTPase): ExTRI2; PMID 19661056
- CD80 (CD80 molecule): ExTRI2; PMID 35313339
- SOX11 (SRY-box transcription factor 11): ExTRI2; PMID 35317520
- ELN (elastin): ExTRI2 (3 up, 0 down); PMID 30720050
- LEP (leptin): ExTRI2; PMID 19408304
- PKM (pyruvate kinase M1/2): ExTRI2; PMID 37554199
- GDI2 (GDP dissociation inhibitor 2): ExTRI2; PMID 29250796
- ERBB2 (erb-b2 receptor tyrosine kinase 2): ExTRI2; PMID 22899247, 27542246
- BMP2 (bone morphogenetic protein 2): ExTRI2; PMID 18059017
- CXCR4 (C-X-C motif chemokine receptor 4): ExTRI2; PMID 25367885

Repressed targets (41):
- SAT1 (spermidine/spermine N1-acetyltransferase 1): ExTRI2 (1 up, 1 down); PMID 22354986, 37759783
- BAX (BCL2 associated X, apoptosis regulator): ExTRI2 (0 up, 2 down); PMID 19757191, 35128835
- NOS3 (nitric oxide synthase 3): ExTRI2; PMID 31182601
- ELK1 (ETS transcription factor ELK1): ExTRI2; PMID 16889753
- HAVCR1 (hepatitis A virus cellular receptor 1): ExTRI2 (1 up, 1 down); PMID 28930914, 29434211
- ICAM1 (intercellular adhesion molecule 1): ExTRI2 (1 up, 1 down); PMID 29434211, 25698534
- MDM2 (MDM2 proto-oncogene): ExTRI2 (0 up, 2 down); PMID 16751805
- TNXB (tenascin XB): ExTRI2; PMID 35128835
- MMP13 (matrix metallopeptidase 13): ExTRI2 (0 up, 4 down); PMID 17626252, 24515436
- CCL8 (C-C motif chemokine ligand 8): ExTRI2; PMID 29974255
- POU5F1 (POU class 5 homeobox 1): ExTRI2; PMID 28478507
- ARHGDIB (Rho GDP dissociation inhibitor beta): ExTRI2; PMID 29250796
- PTN (pleiotrophin): ExTRI2 (1 up, 2 down); PMID 26924457, 22423616
- CEBPB (CCAAT enhancer binding protein beta): ExTRI2; PMID 8065340
- RPA1 (replication protein A1): ExTRI2; PMID 15195518, 15743838
- HOXA5 (homeobox A5): ExTRI2; PMID 36701095
- SELE (selectin E): ExTRI2; PMID 29434211
- CDKN2A (cyclin dependent kinase inhibitor 2A): ExTRI2; PMID 34873487
- FAF2 (Fas associated factor family member 2): ExTRI2; PMID 26556860
- GPT (glutamic--pyruvic transaminase): ExTRI2; PMID 29434211
- MYC (MYC proto-oncogene, bHLH transcription factor): ExTRI2 (3 up, 10 down); PMID 33097685, 21113409, 20932061, 19581307, 30842981, 30920805, 32492501
- IFNA1 (interferon alpha 1): ExTRI2; PMID 29974255
- MNT (MAX network transcriptional repressor): ExTRI2; PMID 33548655
- KLF2 (KLF transcription factor 2): ExTRI2 (2 up, 1 down); PMID 16571724, 31182601
- CD59 (CD59 molecule (CD59 blood group)): ExTRI2; PMID 20421646
- TARDBP (TAR DNA binding protein): ExTRI2; PMID 38139294
- IFNG (interferon gamma): ExTRI2; PMID 29974255
- IFNB1 (interferon beta 1): ExTRI2; PMID 29974255
- SNCA (synuclein alpha): ExTRI2; PMID 36768455
- CCL4 (C-C motif chemokine ligand 4): ExTRI2; PMID 29974255
- CIRBP (cold inducible RNA binding protein): ExTRI2; PMID 28930914
- BMI1 (BMI1 proto-oncogene, polycomb ring finger): ExTRI2; PMID 28478507
- CD14 (CD14 molecule): ExTRI2; PMID 35313339
- CDKN2B (cyclin dependent kinase inhibitor 2B): ExTRI2 (1 up, 1 down); PMID 15051732, 25015109
- SOX2 (SRY-box transcription factor 2): ExTRI2; PMID 28478507
- MYB (MYB proto-oncogene, transcription factor): ExTRI2; PMID 10660576
- RAC1 (Rac family small GTPase 1): ExTRI2 (1 up, 1 down); PMID 25911416
- CASP3 (caspase 3): ExTRI2; PMID 35128835
- AR (androgen receptor): ExTRI2 (0 up, 6 down); PMID 32477465, 32655842
- PTK2 (protein tyrosine kinase 2): ExTRI2; PMID 31257851
- LTA (lymphotoxin alpha): ExTRI2; PMID 29974255

Targets with no sign in the literature, given a positive sign by the database's default rules (35):
- AURKC (aurora kinase C): ExTRI2; PMID 33219625
- CAPN3 (calpain 3): ExTRI2; PMID 22825607
- CD40LG (CD40 ligand): ExTRI2; PMID 15240685
- CLN5 (CLN5 lysosomal BMP synthase): ExTRI2; PMID 38141358
- CSF1 (colony stimulating factor 1): ExTRI2; PMID 28131007, 23471483
- CTSB (cathepsin B): ExTRI2; PMID 33586959
- DSPP (dentin sialophosphoprotein): ExTRI2; PMID 25453951
- ENTPD1 (ectonucleoside triphosphate diphosphohydrolase 1): ExTRI2; PMID 33208731
- EREG (epiregulin): ExTRI2; PMID 30720050
- FGF2 (fibroblast growth factor 2): ExTRI2; PMID 30720050, 20564223
- FOXM1 (forkhead box M1): ExTRI2; PMID 32919550
- HBB (hemoglobin subunit beta): ExTRI2; PMID 16508016
- HNF1A (HNF1 homeobox A): ExTRI2; PMID 34968487
- HNF4A (hepatocyte nuclear factor 4 alpha): ExTRI2; PMID 34968487
- IL9R (interleukin 9 receptor): ExTRI2; PMID 21809393
- JAK2 (Janus kinase 2): ExTRI2; PMID 30415442
- KDR (kinase insert domain receptor): ExTRI2; PMID 36917178
- MAPK12 (mitogen-activated protein kinase 12): ExTRI2; PMID 38214819
- MIR149 (microRNA 149): ExTRI2; PMID 31325486
- MIR221 (microRNA 221): ExTRI2; PMID 23610125
- MIR222 (microRNA 222): ExTRI2; PMID 23610125
- MIRLET7E (microRNA let-7e): ExTRI2; PMID 35462282
- MPST (mercaptopyruvate sulfurtransferase): ExTRI2; PMID 28979207
- NPM1 (nucleophosmin 1): ExTRI2; PMID 27673355
- PAGR1 (PAXIP1 associated glutamate rich protein 1): ExTRI2; PMID 20011528
- PIK3CA (phosphatidylinositol-4,5-bisphosphate 3-kinase catalytic subunit alpha): ExTRI2; PMID 8663258
- PTGS1 (prostaglandin-endoperoxide synthase 1): ExTRI2; PMID 17320986, 20112001
- RNY1 (RNA, Ro60-associated Y1): ExTRI2; PMID 12096904
- RUNX1T1 (RUNX1 partner transcriptional co-repressor 1): ExTRI2; PMID 19230382
- SLTM (SAFB like transcription modulator): ExTRI2; PMID 16869958
- SNORD82 (small nucleolar RNA, C/D box 82): ExTRI2; PMID 10524220
- TK1 (thymidine kinase 1): ExTRI2; PMID 37356929
- VEGFD (vascular endothelial growth factor D): ExTRI2; PMID 27280395
- YBX1 (Y-box binding protein 1): ExTRI2; PMID 33976698
- ZEB1 (zinc finger E-box binding homeobox 1): ExTRI2; PMID 33930476
